ALG10B (Homo sapiens): relations recorded in PathBank
These relations were computed from reaction records, so a cited paper may support only one of the underlying steps.

ALG10B catalyses a step that follows the step catalysed by SLC12A1.
ALG10B catalyses a step that precedes the step catalysed by SLC12A1.